Relationship Between Acylcarnitine and the Risk of Retinopathy in Type 2 Diabetes Mellitus
Relationship Between Acylcarnitine and the Risk of Retinopathy in Type 2 Diabetes Mellitus. Wan-Ying Wang, et al. Front Endocrinol (Lausanne). 2022;13:834205. PMC8964487, F3

FA, fatty acid; CoA, Coenzyme A; CPT1, carnitine palmitoyltransferase 1; CACT, carnitine acylcarnitine translocase; CPT2, carnitine palmitoyltransferase 2; TCA, tricarboxylic acid. (A) Energy supply pathways of long-chain fatty acids in healthy people. Long-chain fatty acids are catalyzed by CPT1, CPT2, and CACT to produce acetyl-CoA, which is involved in the tricarboxylic acid cycle, and acylcarnitine is the intermediate metabolite. (B) Energy supply pathway of long-chain fatty acids in patients with diabetic retinopathy. The green part shows the inhibition of free FAs transport of CPT1-mediated that resulted in the decrease of long-chain acylcarnitine.
